(R)-mevalonate biosynthesis in Xenopus laevis (African clawed frog)

Class: Metabolic intermediate biosynthesis

Sub-pathway: (R)-mevalonate from acetyl-CoA
Step 3 of 3: 3-hydroxy-3-methylglutaryl-coenzyme A reductase, gene hmgcr, UniProt P20715, EC 1.1.1.34
  (3S)-3-hydroxy-3-methylglutaryl-CoA + 2 NADPH + 2 H(+) => (R)-mevalonate + 2 NADP(+) + CoA [RHEA:15989]
  Location: Endoplasmic reticulum membrane; Multi-pass membrane protein. Peroxisome membrane; Multi-pass membrane protein
  Function: Catalyzes the conversion of (3S)-hydroxy-3-methylglutaryl-CoA (HMG-CoA) to mevalonic acid, the rate-limiting step in the synthesis of cholesterol and other isoprenoids, thus plays a critical role in cellular cholesterol homeostasis.
